Welcome to the neighborhood: epithelial cell-derived cytokines license innate and adaptive immune responses at mucosal sites
Welcome to the neighborhood: epithelial cell-derived cytokines license innate and adaptive immune responses at mucosal sites. Steven A. Saenz, et al. Immunol Rev. ;226:172-190. PMC2683382, F2

Binding of TSLP to its receptor complex results in the phosphorylation of STAT-5 and STAT-3, although the involvement of a specific JAK has not been elucidated (A). IL-25-mediated activation of NF-κB is dependent on TRAF-6, whereas activation of the MAPK pathway does not require TRAF-6 (B). TRAF-6 and MyD88 are both required for intact IL-33 signaling. Additionally, IL-33 can activate both the MAPK and JNK pathways (C). STAT, signal transducers and activators of transcription; JAK, Janus kinase; MAPK, mitogen-acitvated protein kinase; TRAF, TNF receptor associated factor.

Possible Homo sapiens genes, matched automatically to the figure's text: TSLP, IL25, IL33, ST2, IL17RB, TEC, TRAF6, MYD88, IRAK4, STAT3
Possible Mus musculus genes, matched automatically to the figure's text: Tslp, Il17rb, Tec, Traf6, Myd88, Irak4, Stat3
